TRBC2: innate immunity interactions
Curated in InnateDB. Organism: Homo sapiens.

Complex of 3 interactors (physical association). surface plasmon resonance array, type I NK T cell, PMID 24076636; x-ray crystallography, type I NK T cell, PMID 17581592